MNXR100474: L-gulonate Exchange

Reaction: L-gulonate (MNXM1927) [side 1] = L-gulonate (MNXM1927) [side 2]
Mass and charge balanced. Transport between compartments.
Compounds:
- L-gulonate (MNXM1927; chebi:13115), C6H11O7, charge -1, SMILES O=C([O-])[C@@H](O)[C@@H](O)[C@H](O)[C@@H](O)CO

The same reaction in each source database:
- BiGG EX_guln__L_e (L-gulonate Exchange): L-gulonate [model boundary] = L-gulonate [extracellular]
- BiGG GULNLtex (L-gulonate transport): L-gulonate [periplasm] = L-gulonate [extracellular]
- BiGG GULNter (L-gulonate endoplasmic reticular export): L-gulonate [cytosol] = L-gulonate [endoplasmic reticulum]
- VMH GULNter: L-gulonate [endoplasmic reticulum] => L-gulonate [cytosol]
